Glycine biosynthesis in Borrelia recurrentis (strain A1)

Class: Amino-acid biosynthesis

Sub-pathway: glycine from L-serine
Step 1 of 1: Serine hydroxymethyltransferase, gene glyA (BRE_605), UniProt B5RPU9, EC 2.1.2.1
  (6R)-5,10-methylene-5,6,7,8-tetrahydrofolate + glycine + H2O = (6S)-5,6,7,8-tetrahydrofolate + L-serine [RHEA:15481]
  Cofactors: pyridoxal 5'-phosphate
  Location: Cytoplasm
  Evidence for the pathway: by sequence model
